2,6-dihydroxybenzoate carboxy-lyase
KEGG reaction R11353

Equation:
2,6-Dihydroxybenzoate <=> Resorcinol + CO2

Compounds:
- CO2 (C00011, CO2)
- Resorcinol (C01751, C6H6O2)
- 2,6-Dihydroxybenzoate (C21298, C7H6O4)

Substrate-product pairs:
- Resorcinol / 2,6-Dihydroxybenzoate (RC00569)

Pathways:
- Benzoate degradation (map00362)
- Microbial metabolism in diverse environments (map01120)

Enzymes:
- gamma-resorcylate decarboxylase (EC 4.1.1.103)

Orthologs:
- gamma-resorcylate decarboxylase (graF, K20941)

Cross-references:
- RHEA: 49467
